Organism: Homo sapiens

Regulation collected from pathway and interaction resources:
Binding partners, no direction known: LCE5A [HuRI, IntAct; PMID 32296183]

Intercellular roles and location: intracellular

Target: KRTAP5-3
Identifier: Q6L8H2
Protein name: Keratin-associated protein 5-3